The GEP100-Arf6 pathway to invasion
The EGFR-GEP100-Arf6 pathway in breast cancer. Hisataka Sabe, et al. Cell Adh Migr. 2008 Apr-Jun;2(2):71-73. PMC2634987, F1

The GEP100-Arf6 pathway to invasion. The Arf6 pathway, which involves its activation by GEP100 and employs the AMAP1-mediated signalsome for its downstream signaling constitutes a robust and central pathway for the induction of the invasion and metastasis of some breast cancer cells. GEP100 associates with tyrosine-phosphorylated EGFR for its activation. Therefore, activation of EGFR is required for the activation of this pathway. This pathway also appears to perturb the formation and maintenance of E-cadherin-based cell-cell adhesion.

Possible Homo sapiens genes, matched automatically to the figure's text: EGF, EGFR, ARF6
